# Carbonyl reductase 4 (gene CBR4, UniProt A4IFA7, BMDBP01008)

Organism: Bos taurus
Type: enzyme
EC: 1.1.1.100, 1.6.5.10
General function: Lipid transport and metabolism
Specific function: The heterotetramer with HSD17B8 has NADH-dependent 3-ketoacyl-acyl carrier protein reductase activity, and thereby plays a role in mitochondrial fatty acid biosynthesis. Within the heterotetramer, HSD17B8 binds NADH; CBR4 binds NADPD. The homotetramer has NADPH-dependent quinone reductase activity. Both homotetramer and the heterotetramer have broad in vitro substrate specificity and can reduce 9,10-phenanthrenequinone, 1,4-benzoquinone and various other o-quinones and p-quinones.

## Pathways
Fatty Acid Biosynthesis (SMP0087257); Lipid metabolism

## Associated metabolites
NADP; NAD